Pathway figure: Spatiotemporal control of interferon-induced JAK/STAT signalling and gene transcription by the retromer complex
Paper: Spatiotemporal control of interferon-induced JAK/STAT signalling and gene transcription by the retromer complex. Daniela Chmiest, et al. Nat Commun. 2016;7:13476. PMC5150223, F8

Caption: Left: at the plasma membrane, the IFNAR complex, assembled by type-I IFNs binding to IFNAR2 and to IFNAR1, is internalized by clathrin-dependent endocytosis, which triggers activation of the JAK kinases and STAT1 phosphorylation (pSTAT1). Middle: the VPS26-29-35 cargo recognition retromer complex is recruited via Rab7 to the early endosome and controls the timely separation of IFNAR1–IFNAR2 subunits that is required for JAK/STAT signalling termination. Right: inhibiting retromer activity results in prolonged IFNAR1-IFNAR2 association at the early endosome, perturbed IFNAR trafficking and abnormally prolonged activation of the JAK/STAT pathway and gene transcription.
